Curated chemical-gene interactions, Comparative Toxicogenomics Database
Organism: Rattus norvegicus

Interactions in context:
- [the compound co-treated with tanshinone] results in decreased expression of PRKG1 protein (PMID 39089414)

Effects on cell and tissue processes:
- the compound inhibits the reaction [Silicon Dioxide results in increased positive regulation of cytosolic calcium ion concentration], in Pulmonary Artery, Myocytes, Smooth Muscle, Cells, Cultured (PMID 27939335)
- the compound inhibits the reaction [tanshinone inhibits the reaction [Potassium results in increased vasoconstriction]], in Mesenteric Arteries (PMID 39089414)

Compound: HC-067047 (MeSH C573308)
